Coenzyme A biosynthesis in Pseudomonas paraeruginosa (strain DSM 24068 / PA7) (Pseudomonas aeruginosa (strain PA7))

Class: Cofactor biosynthesis

Sub-pathway: CoA from (R)-pantothenate
Step 1 of 5: Type III pantothenate kinase, gene coaX (PSPA7_0817), UniProt A6UZH2, EC 2.7.1.33
  (R)-pantothenate + ATP = (R)-4'-phosphopantothenate + ADP + H(+) [RHEA:16373]
  Cofactors: NH4(+), K(+)
  Location: Cytoplasm
  Evidence for the pathway: by sequence model
